# dehydro-L-gulonate decarboxylase (theoretical) (Anon-15Ab, CG15865, UniProt Q9TVE6)

Organism: not recorded
EC:  4.1.1.34

## Reactions catalysed
3-Dehydro-L-gulonate <=> L-Xylulose  + Carbon dioxide

## Function
Enzyme is theoretical carboxy-lyase in pentose and glucuronate interconversion pathway reactions (in Drosophila melanogaster). 3-Dehydro-L-gulonate carboxy-lyase 3-Dehydro-L-gulonate carboxy-lyase, also known as dehydro-L-gulonate decarboxylase, keto-L-gulonate decarboxylase, 3-keto-L-gulonate decarboxylase, or 3-dehydro-L-gulonate carboxy-lyase, is an enzyme that can catalyse L-xylulose formation. Accepted name: dehydro-L-gulonate decarboxylase Reaction: 3-dehydro-L-gulonate = L-xylulose + CO2 Other name(s): keto-L-gulonate decarboxylase; 3-keto-L-gulonate decarboxylase; 3-dehydro-L-gulonate carboxy-lyase Systematic name: 3-dehydro-L-gulonate carboxy-lyase (L-xylulose-forming) References: Smiley, J.D. and Ashwell, G. Purification and properties of β-L-hydroxy acid dehydrogenase. II. Isolation of β-keto-L-gulonic acid, an intermediate in L-xylulose biosynthesis. J. Biol. Chem. 236 (1961) 357-364.